Pathway figure: Regulation of insecticide resistance mechanisms involves epi-transcriptome signals, detoxification signaling pathways, and long non-coding RNAs (lncRNAs)
Paper: Enthralling genetic regulatory mechanisms meddling insecticide resistance development in insects: role of transcriptional and post-transcriptional events. Chandramohan Muthu Lakshmi Bavithra, et al. Front Mol Biosci. 2023;10(4):1257859. PMC10511911, F5
Text mining of the figure suggests these Homo sapiens genes: KEAP1, AHR, TF, ARNT, AAA3

Caption: The regulation of insecticide resistance mechanisms involves epi-transcriptome signals, detoxification signaling pathways, and long non-coding RNAs (lncRNAs). (A) lncRNAs influence miRNA-mediated insecticide resistance regulation. Regulation mechanisms include lncRNA-miRNA-mRNA interaction and lncRNA-mediated regulation of miRNA expression. GSTu1, a detoxifying gene, is involved in the chlorantraniliprole resistance of P. xylostella. A long non-coding RNA, lnc-GSTu1-AS, interacted with GSTu1 by forming an RNA duplex, masking the binding site of microRNA, miR-8525-5p, at the GSTu1-3′ UTR. lnc-GSTu1-AS maintained the mRNA stability of GSTu1 by preventing its degradation, which could have been induced by miR-8525-5p and thus resulting in increased production of detoxification gene (GSTu1), increased the resistance of P. xylostella to chlorantraniliprole. (B) Detoxification enzyme induction pathway. This pathway involves upregulating detoxification enzymes, such as cytochrome P450 monooxygenases, esterases, and glutathione S-transferases. They are the CncC/Keap1, NR, PKA, MAPK/CREB, and AhR/ARNT pathways. The activated molecules of these pathways, such as Cncc/maf, TF, CREB, Ahr/AHRNT, and HR96/HRE, respectively, in the cytoplasm, interact with their corresponding response element in the nucleus to regulate the expression of detoxification genes through transcription. The arrows indicate the cascade of effectors in the signaling pathway. (C) N6-methyladenosine (m6A) is a modified form of adenosine widely involved in gene expression regulation. Mutation (T to A at position-206 bp) was observed in the 5′UTR of CYP4C64 that was observed at a much greater frequency in the thiamethoxam-resistant strains compared with the susceptible strain. The T at 206 bp helps bind m6A, and the overexpression of the enzyme METTL (methyltransferase) led to the development of thiamethoxam-resistant insects. CncC, Cap‘n’ Collar isoform C; Maf, Musculoaponeurotic fibrosarcoma; ARE, Antioxidant responsive element; Gas, G protein alpha unit which stimulates adenyl cyclase; AC, adenyl cyclase; cAMP, cyclic adenosine monophosphate; PKA, protein kinase A; TF, Transcription factor; XRE, xenobiotic response element; MAPK, mitogen-activated protein kinase; ERK, extracellular regulated protein kinase; P38, P38 mitogen-activated protein kinase; CREB, c-AMP response element binding protein; -P, phosphorylation; CRE, cAMP response element; NR, nuclear receptor; AhR, aryl hydrocarbon receptor; Hsp90, heat shock protein 90; ARNT, aryl hydrocarbon receptor nuclear translocator; XRE-NR, xenobiotic response element-nuclear receptor; XRE-AhR, xenobiotic response element-aryl hydrocarbon receptor. Created with BioRender.com.
